# INHBC
Organism: Homo sapiens
Protein name: Inhibin beta C chain

Ligands in cell-cell communication lists:
1. FST (Follistatin): listed by OmniPath ligrecextra; inhibition